Latrepirdine H1-Antihistamine Action
Source: PathBank, through Pathway Commons. Organism: Homo sapiens.
Pathway Commons derived these pairs by rule from the database's reactions. Any PMIDs belong to those reactions, and may not test the pair.

Relations between its molecules:
- histamine affects HRH1 [PMID 2419744, 11238657, 12147327, 16354729, 18360087, 23333628].
- 1-phosphatidyl-1D-myo-inositol 4,5-bisphosphate is consumed under control of PLCB1 [PMID 11672421, 11752597, 15219998, 15343367, 17376402].
- 1-phosphatidyl-1D-myo-inositol 4,5-bisphosphate is used to produce 1D-myo-inositol 1,4,5-trisphosphate [PMID 7486687, 10579907, 11399424, 11672421, 11752597, 13678960 and 5 more]; 1,2-diacyl-sn-glycerol.
- PLCB1 controls production of 1D-myo-inositol 1,4,5-trisphosphate [PMID 1319997, 1328213, 1708307, 2558572, 3144974, 7683662 and 35 more]; 1,2-diacyl-sn-glycerol [PMID 1333955, 1374290, 1376928, 1599430, 1644792, 1705565 and 20 more].
- ITPR1 controls transport of the chemical calcium(2+) [PMID 1693919, 11413485, 12471263, 15545263, 16920709, 17429043 and 5 more].
- Found in complexes with one another: GNAQ, GNB1, GNG2, HRH1 [PMID 7972043, 9238069, 10518015, 15004227, 15782186, 16099817 and 3 more].
- GNAQ interacts with PLCB1 [PMID 11753430, 12193606, 16754659].
- NFKB1 interacts with PRKCB.

Genes (8): GNAQ, GNB1, GNG2, HRH1, ITPR1, NFKB1, PLCB1, PRKCB
Small molecules (5): 1,2-diacyl-sn-glycerol; 1-phosphatidyl-1D-myo-inositol 4,5-bisphosphate; 1D-myo-inositol 1,4,5-trisphosphate; calcium(2+); histamine